MNXR118088: reaction in the MetaNetX namespace

Reaction: S-adenosyl-L-homocysteine + H(+) + 7-hydroxy-8-methoxycoumarin = S-adenosyl-L-methionine + 7,8-dihydroxycoumarin
Mass and charge balanced.
Compounds:
- S-adenosyl-L-homocysteine (MNXM1102167; chebi:57856), C14H20N6O5S, charge 0, SMILES NC1=NC=NC2=C1N=CN2[C@@H]1O[C@H](CSCC[C@H]([NH3+])C(=O)[O-])[C@@H](O)[C@H]1O
- H(+) (MNXM1; mnx:PROTON), H, charge 1, SMILES [H+]
- 7-hydroxy-8-methoxycoumarin (MNXM97670; chebi:180544), C10H8O4, charge 0, SMILES COC1=C2OC(=O)C=CC2=CC=C1O
- S-adenosyl-L-methionine (MNXM1363767; chebi:59789), C15H23N6O5S, charge 1, SMILES C[S+](CC[C@H]([NH3+])C(=O)[O-])C[C@H]1O[C@@H](N2C=NC3=C2N=CN=C3N)[C@H](O)[C@@H]1O
- 7,8-dihydroxycoumarin (MNXM4422; chebi:17313), C9H6O4, charge 0, SMILES O=C1C=CC2=CC=C(O)C(O)=C2O1
EC numbers: 2.1.1

The same reaction in each source database:
- MetaCyc RXN-13448: S-adenosyl-L-methionine + daphnetin => S-adenosyl-L-homocysteine + 7-hydroxy-8-methoxycoumarin + H+
- Rhea 68960: 7,8-dihydroxycoumarin + S-adenosyl-L-methionine = 7-hydroxy-8-methoxycoumarin + S-adenosyl-L-homocysteine + H(+)
- ModelSEED rxn41815: S-Adenosyl-L-methionine + Daphnetin = S-Adenosyl-homocysteine + H+ + 2H-1-Benzopyran-2-one
